# mboa-7, Protein MBOA-7 (Caenorhabditis elegans)

Lipid-related gene in the LIPID MAPS Proteome Database (LMP007834). Gene ID 181252. UniProt Q19468.

Synonyms: CELE_F14F3.3
Catalytic Activity: Acyl-[acyl-carrier-protein] + 1-acyl-sn- glycerol 3-phosphate = [acyl-carrier-protein] + 1,2-diacyl-sn- glycerol 3-phosphate.
Catalytic Activity: Acyl-CoA + 1-acyl-sn-glycero-3- phosphatidylinositol = CoA + 1,2-diacyl-sn-glycero-3- phosphatidylinositol.
Disruption Phenotype: Mutants show larval arrest at an early developmental stage and egg-laying defects; 14% of mutants accumulate unlaid eggs that hatched internally.
Function: Acyltransferase which mediates the conversion of lysophosphatidylinositol (1-acyl-sn-glycero-3-phosphatidylinositol or LPI) into phosphatidylinositol (1,2-diacyl-sn-glycero-3- phosphoinositol or PI) (LPIAT activity). Prefers arachidonoyl-CoA or eicosapentaenoic acid (EPA) as the acyl donor. Prefers sn-2-LPI rather than sn-1-LPI as the acyl acceptor. Lysophospholipid acyltransferases (LPLATs) catalyze the reacylation step of the phospholipid remodeling pathway also known as the Lands cycle.
Pathway: Lipid metabolism; phospholipid metabolism.
Similarity: Belongs to the membrane-bound acyltransferase family.
Subcellular Location: Membrane ; Multi-pass membrane protein .
Tissue Specificity: Expressed ubiquitously throughout development from early embryo to larval and adult stages. In adults, strongly expressed in pharyngeal muscle, body wall muscle, vulval cells, distal tip cells, intestinal cells and spermatheca.
GO function: O-acyltransferase activity (IDA)
GO process: multicellular organism growth (IGI); nematode larval development (IMP); oviposition (IMP); phosphatidylinositol biosynthetic process (IDA)
GO component: integral component of membrane (IEA); intracellular membrane-bounded organelle (IDA)
Domains: Membrane bound O-acyl transferase, MBOAT